Relations of Homo sapiens SNAPIN in PhosphoSitePlus, through Pathway Commons

SNAPIN has its phosphorylation controlled by CDK2 [PMID 17287340, 18212344, 18669648, 18847512, 19351860, 19413330 and 28 more]; LRRK2 [PMID 23949442]; PRKACA [PMID 15269257, 21356520].